HDAC1-PP1-RB (HDAC1-PPP1CA-RB1)
Signalling relations curated in SPIKE. Organism: Homo sapiens.
Cell Signal. 2007 Mar;19(3):504-10

ATM regulates ionizing radiation-induced disruption of HDAC1:PP1:Rb complexes.

Complex with members: HDAC1, PPP1CA, RB1